ATP5PB: pathway-derived functional interactions
Reactome functional interaction network. Organism: Homo sapiens.

ATP5PB is functionally linked, without direction, to [same complex] ATP5F1A, ATP5F1B, ATP5F1C, ATP5F1D, ATP5F1E, ATP5MC1, ATP5MC2, ATP5MC3, ATP5ME, ATP5MF, ATP5MG, ATP5MJ, ATP5MK, ATP5PD, ATP5PF, ATP5PO, DMAC2L, MT-ATP6, MT-ATP8.